(3S)-3-Hydroxyadipyl-CoA (cpd09844) in ModelSEED biochemistry

formula C27H39N7O20P3S, charge -5, mass 907.0; SMILES CC(C)(COP(=O)([O-])OP(=O)([O-])OC[C@H]1O[C@@H](n2cnc3c(N)ncnc32)[C@H](O)[C@@H]1OP(=O)([O-])[O-])[C@@H](O)C(=O)NCCC(=O)NCCSC(=O)C[C@@H](O)CCC(=O)[O-]; InChIKey OTEACGAEDCIMBS-NOTSHUFBSA-I

Synonyms: (3S)-hydroxyadipyl-CoA; 3-hydroxyadipyl-CoA

KEGG C14145; MetaCyc 3-HYDROXYADIPYL-COA; ChEBI 132183; BiGG 3hadpcoa

Formed in:
- H2O + 5-Carboxy-2-pentenoyl-CoA <=> (3S)-3-Hydroxyadipyl-CoA (rxn04751, EC 4.2.1.17)
- 2 H2O + CoA + 1,2-Dihydroxy-1,2-dihydrophenylacetyl-CoA <=> Acetyl-CoA + H+ + (3S)-3-Hydroxyadipyl-CoA + H2 (rxn12772)
- 3-Oxoadipyl-CoA + H2 => (3S)-3-Hydroxyadipyl-CoA (rxn12773)
- H2O + trans-2,3-dehydroadipyl-coA <=> (3S)-3-Hydroxyadipyl-CoA (rxn23789)
- H2O + 3,6-lactone of 3-hydroxyadinyl-CoA => H+ + (3S)-3-Hydroxyadipyl-CoA (rxn23790)
- 2 H2O + CoA + 2-[(1R,6S)-1,6-dihydroxycyclohexa-2,4-dien-1-yl]acetyl-coA => Acetyl-CoA + 3 H+ + (3S)-3-Hydroxyadipyl-CoA (rxn26003)
- 2 H2O + CoA + Acceptor + 2-[(1R,6S)-1,6-dihydroxycyclohexa-2,4-dien-1-yl]acetyl-coA <=> Acetyl-CoA + H+ + (3S)-3-Hydroxyadipyl-CoA + Donor-H2 (rxn44945)
Consumed in:
- NAD + (3S)-3-Hydroxyadipyl-CoA <=> NADH + H+ + 3-Oxoadipyl-CoA (rxn04750, EC 1.1.1.157, 1.1.1.35)
- NAD + (3S)-3-Hydroxyadipyl-CoA => NADH + ADP + 3-Oxoadipyl-CoA (rxn31720, EC 1.1.1.35)